A KEGG ortholog group

Pathways
  Cholesterol metabolism (map04979)

Diseases
  Hyperlipoproteinemia, type I (H00154)
  Hyperlipidemia (H01635)
  Primary hyperchylomicronemia (H01784)

Name of this ortholog: apolipoprotein C-II
KEGG ortholog K22287
Symbol: APOC2

Genes in model organisms
  Homo sapiens (human): APOC2
  Mus musculus (house mouse): Apoc2l, Apoc2
  Rattus norvegicus (rat): Apoc2
  Danio rerio (zebrafish): apoc2

Cross-references
  GO: 0016004 0060230

References
  Myklebost O et al. The isolation and characterization of cDNA clones for human apolipoprotein CII. J Biol Chem 259:4401-4 (1984) PMID:6546757
